A biosynthetic gene cluster
Organism: Nostoc sp. UHCC-0398 (NCBI taxon 2665154)
Biosynthetic class: other ('Alkaloid'); ribosomal, RiPP; terpene
Locus: MK806444.1, positions 1-13360. Evidence linking the locus to the compound: Enzymatic assays
Annotation: completeness unknown, quality questionable.

Genes, in cluster order
- musC2 (QGA72593.1; 66 aa, - strand): MusC2
- musF2 (QGA72594.1; 300 aa, - strand): MusF2
- musF1 (QGA72595.1; 300 aa, - strand): MusF1
- musB (QGA72596.1; 66 aa, - strand): MusB. predicted role: biosynthetic, additional; domains triceptide_precursor
- musH (QGA72597.1; 544 aa, - strand): MusH. predicted role: biosynthetic; domain order oMT
- musA (QGA72598.1; 705 aa, - strand): MusA. predicted role: biosynthetic; domains Peptidase_S8, cyanobactin_synth
- musE (QGA72599.1; 67 aa, + strand): MusE
- musD (QGA72600.1; 781 aa, + strand): MusD. predicted role: biosynthetic; domains Cyanobactin_D_RRE, Goadsporin_CD_RRE, NHLP_CD_RRE, YcaO, TIGR03604
- musG (QGA72601.1; 458 aa, + strand): MusG. predicted role: biosynthetic, additional; domains PF00881
- musC1 (QGA72602.1; 308 aa, + strand): MusC1

References: PMID 31674754, doi:10.1021/acschembio.9b00620

This cluster makes muscoride B (MIBiG BGC0002551).

Compounds
- muscoride B: C31H41N5O6, 579.3057 Da; SMILES CC[C@H](C)[C@H](NCC=C(C)C)C(=O)N1CCC[C@H]1C1=NC(C2=NC(C3=NC(C(=O)OCC=C(C)C)=CO3)=C(C)O2)=CO1; structure evidence: Mass spectrometry [doi:10.1021/acschembio.9b00620]; database ids npatlas:NPA025875